Annotinine
KEGG compound C09855

Properties
  Formula: C16H21NO3
  Exact mass: 275.1521
  Mol weight: 275.3428

Cross-references
  CAS: 559-49-9
  PubChem: 12042
  ChEBI: 2744
  KNApSAcK: C00001933
  3DMET: B05389
  NIKKAJI: J34.196G
